FOXQ1 (forkhead box Q1)
Homo sapiens, OmniPath curated transcription factor targets

Targets, with the resources that list them (7):
- CDH1 (cadherin 1): CollecTRI, DoRothEA, ExTRI, TRRUST; PMID 21285253, 23403865
- VEGFA (vascular endothelial growth factor A): CollecTRI, DoRothEA, TRRUST; PMID 20145154
- MYLK (myosin light chain kinase): CollecTRI, ExTRI, GEREDB, NTNU.Curated, SIGNOR; PMID 10896677, 23946491
- RSPO2 (R-spondin 2): CollecTRI, DoRothEA, TRRUST; PMID 20145154
- TWIST1 (twist family bHLH transcription factor 1): CollecTRI, DoRothEA, TRRUST; PMID 23723077
- BCL11A (BCL11 transcription factor A): CollecTRI, DoRothEA, TRRUST; PMID 20145154
- WNT3A (Wnt family member 3A): CollecTRI, DoRothEA, TRRUST; PMID 20145154
